Curated chemical-gene interactions, Comparative Toxicogenomics Database
Organism: Mus musculus

Interactions in context:
- the compound binds to and results in decreased activity of ERN1 protein (PMID 25164867)

Compound: OICR573 (MeSH C000604517)
